Disease: Hawkinsinuria
KEGG disease H02936
Category: Inherited metabolic disorder

Hawkinsinuria is a rare autosomal dominant disorder of tyrosine metabolism characterized by persistent metabolic acidosis and failure to thrive. Mutations in the 4-hydroxyphenylpyruvate dioxygenase gene (HPD) result in an altered HPD enzyme, causing hawkinsin and tyrosine accumulation.

Genes:
- HPD (4-hydroxyphenylpyruvate dioxygenase)

Classification:
- Human diseases in ICD-11 classification > 05 Endocrine, nutritional or metabolic diseases > Metabolic disorders > Inborn errors of metabolism > 5C50  Inborn errors of amino acid or other organic acid metabolism

Cross-references:
- ICD-11: 5C50.1Y
- MeSH: C535845
- OMIM: 140350

References:
- Tomoeda K et al. Mutations in the 4-hydroxyphenylpyruvic acid dioxygenase gene are responsible for tyrosinemia type III and hawkinsinuria. Mol Genet Metab 71:506-10 (2000) doi:10.1006/mgme.2000.3085
- Cruz-Camino H et al. Hawkinsinuria clinical practice guidelines: a Mexican case report and literature review. J Int Med Res 48:300060519863543 (2020) doi:10.1177/0300060519863543
- Thodi G et al. Hawkinsinuria in two unrelated Greek newborns: identification of a novel variant, biochemical findings and treatment. J Pediatr Endocrinol Metab 29:15-20 (2016) doi:10.1515/jpem-2015-0132
